Organism: Glycine max (Soybean) (Glycine hispida)

Sub-pathway: N(1)-(5-phospho-D-ribosyl)glycinamide from 5-phospho-alpha-D-ribose 1-diphosphate
Step 1 of 2: Amidophosphoribosyltransferase, chloroplastic, gene PUR1, UniProt P52418, EC 2.4.2.14
  5-phospho-beta-D-ribosylamine + L-glutamate + diphosphate = 5-phospho-alpha-D-ribose 1-diphosphate + L-glutamine + H2O [RHEA:14905]
  Cofactors: Mg(2+), [4Fe-4S] cluster
  Location: Plastid, chloroplast

Sub-pathway: N(2)-formyl-N(1)-(5-phospho-D-ribosyl)glycinamide from N(1)-(5-phospho-D-ribosyl)glycinamide (10-formyl THF route)
Step 1 of 1: Phosphoribosylglycinamide formyltransferase, chloroplastic, gene PUR3, UniProt Q42805, EC 2.1.2.2
  N(1)-(5-phospho-beta-D-ribosyl)glycinamide + (6R)-10-formyltetrahydrofolate = N(2)-formyl-N(1)-(5-phospho-beta-D-ribosyl)glycinamide + (6S)-5,6,7,8-tetrahydrofolate + H(+) [RHEA:15053]
  Location: Plastid, chloroplast

Pathway: IMP biosynthesis via de novo pathway (purine metabolism) in Glycine max (Soybean) (Glycine hispida).
